UGP2 (Homo sapiens): relations recorded in Recon X
These relations were computed from reaction records, so a cited paper may support only one of the underlying steps.

UGP2 catalyses a step that follows the step catalysed by ACOT8 [PMID 179827, 9119383, 9305892]; CMPK1 [PMID 9119383, 10462544, 11912132]; DHCR24 [PMID 7050120, 9119383]; GALE [PMID 9119383, 11117433]; NME1 [PMID 8631325, 9119383, 9924799]; NME2 [PMID 8631325, 9119383, 9924799]; NME3 [PMID 8631325, 9119383]; NME6 [PMID 8631325, 9119383]; NUDT5 [PMID 9119383, 10567213, 10722730, 12717453]; PGM1 [PMID 2533352, 4829444, 5348606, 5427280, 7902568, 8631325 and 1 more]; PGM2 [PMID 2533352, 4829444, 8631325, 9119383]; PYGB [PMID 2667896, 3346228, 5348606, 5427280, 8631325, 9119383 and 1 more]; PYGL [PMID 2667896, 3346228, 5348606, 5427280, 8631325, 9119383 and 2 more]; PYGM [PMID 2667896, 3346228, 3466902, 5348606, 5427280, 8631325 and 2 more]; SI [PMID 9119383, 11945275]; SLC35A3 [PMID 1730575, 3093474, 9119383, 10393322, 15082721, 15607426 and 1 more]; SLC35B4 [PMID 1730575, 3093474, 9119383, 10393322, 15082721, 15607426 and 1 more]; SLC35D2 [PMID 1730575, 3093474, 9119383, 10393322, 15082721, 15607426 and 1 more].
UGP2 catalyses a step that precedes the step catalysed by ACOT8 [PMID 179827, 9119383, 9305892]; ALDH5A1 [PMID 4276999, 9119383, 11945275]; ALG5 [PMID 5348606, 5427280, 8280060, 8631325, 9119383, 10359825]; CMPK1 [PMID 9119383, 10462544, 11912132]; CTPS1 [PMID 9119383]; CTPS2 [PMID 9119383]; DHCR24 [PMID 7050120, 9119383]; ENPP1 [PMID 9119383]; ENPP2 [PMID 9119383]; GALE [PMID 9119383, 11117433]; GYG1 [PMID 5348606, 5427280, 8325847, 8602861, 8631325, 9119383 and 10 more]; GYG2 [PMID 5348606, 5427280, 8602861, 8631325, 8831078, 9119383 and 10 more]; GYS1 [PMID 5348606, 5427280, 8602861, 8631325, 9119383, 9857012 and 9 more]; GYS2 [PMID 5348606, 5427280, 8602861, 8631325, 8831078, 9119383 and 10 more]; KIAA0319 [PMID 4276999, 9119383, 11945275]; NME1 [PMID 9119383]; NME2 [PMID 9119383]; NME3 [PMID 9119383]; NME6 [PMID 9119383]; PGM1 [PMID 4829444, 9119383]; PGM2 [PMID 4829444, 9119383]; SI [PMID 9119383, 11945275]; SLC35A3 [PMID 1730575, 3093474, 9119383, 10393322, 15082721, 15607426 and 1 more]; SLC35B4 [PMID 1730575, 3093474, 9119383, 10393322, 15082721, 15607426 and 1 more]; SLC35D2 [PMID 1730575, 3093474, 5348606, 5427280, 8631325, 9119383 and 4 more].
UGP2 catalyses a step that precedes the step catalysed by UAP1 [PMID 9119383, 9603950]; UAP1L1 [PMID 9119383, 9603950]; UGDH [PMID 5348606, 5427280, 8631325, 9119383, 9296457, 9737970 and 1 more].
UGP2 controls consumption of UDP-D-glucose(2-) [PMID 9119383]; UTP(4-) [PMID 5348606, 5427280, 8631325, 9119383]; alpha-D-glucose 1-phosphate(2-) [PMID 8631325, 9119383].
UGP2 controls production of UDP-D-glucose(2-) [PMID 5348606, 5427280, 8631325, 9119383]; UTP(4-) [PMID 9119383]; alpha-D-glucose 1-phosphate(2-) [PMID 9119383].